Organism: Akkermansia muciniphila (strain ATCC BAA-835 / DSM 22959 / JCM 33894 / BCRC 81048 / CCUG 64013 / CIP 107961 / Muc)

Sub-pathway: 5-amino-1-(5-phospho-D-ribosyl)imidazole-4-carboxamide from 5-amino-1-(5-phospho-D-ribosyl)imidazole-4-carboxylate
Step 1 of 2: Phosphoribosylaminoimidazole-succinocarboxamide synthase, gene purC (Amuc_0532), UniProt B2UP00, EC 6.3.2.6
  5-amino-1-(5-phospho-D-ribosyl)imidazole-4-carboxylate + L-aspartate + ATP = (2S)-2-[5-amino-1-(5-phospho-beta-D-ribosyl)imidazole-4-carboxamido]succinate + ADP + phosphate + 2 H(+) [RHEA:22628]
  Evidence for the pathway: by sequence model

Pathway: IMP biosynthesis via de novo pathway (purine metabolism) in Akkermansia muciniphila (strain ATCC BAA-835 / DSM 22959 / JCM 33894 / BCRC 81048 / CCUG 64013 / CIP 107961 / Muc).
